PDH-E1 BETA, pyruvate dehydrogenase E1 beta (Arabidopsis thaliana)

Lipid-related gene in the LIPID MAPS Proteome Database (LMP011230). Gene ID 839891. UniProt Q9C6Z3.

Synonyms: pyruvate dehydrogenase E1 beta
Alternate names: pyruvate dehydrogenase E1 beta
EC Number: 1.2.4.1
Summary: Encodes a putative plastid pyruvate dehydrogenase E1 beta subunit that is distinct from the mitochondrial pyruvate dehydrogenase E1 beta subunit.
Catalytic Activity: Pyruvate + [dihydrolipoyllysine-residue acetyltransferase] lipoyllysine = [dihydrolipoyllysine-residue acetyltransferase] S-acetyldihydrolipoyllysine + CO(2).
Cofactor: Name=thiamine diphosphate; Xref=ChEBI:CHEBI:58937; Evidence={ECO:0000250};
Function: The pyruvate dehydrogenase complex catalyzes the overall conversion of pyruvate to acetyl-CoA and CO(2). It contains multiple copies of three enzymatic components: pyruvate dehydrogenase (E1), dihydrolipoamide acetyltransferase (E2) and lipoamide dehydrogenase (E3) (By similarity). {ECO:0000250}.
Subcellular Location: Plastid, chloroplast {ECO:0000305}.
Subunit: Tetramer of 2 alpha and 2 beta subunits. {ECO:0000250}.
KEGG pathways: Carbon metabolism; Citrate cycle (TCA cycle); Glycolysis / Gluconeogenesis
GO function: pyruvate dehydrogenase (acetyl-transferring) activity (TAS)
GO process: fatty acid biosynthetic process (TAS); glycolytic process (IEA)
GO component: chloroplast (IDA); chloroplast envelope (IDA); chloroplast stroma (IDA); plastid pyruvate dehydrogenase complex (TAS)
Domains: Thiamin diphosphate-binding fold; Transketolase, C-terminal; Transketolase, C-terminal/Pyruvate-ferredoxin oxidoreductase, domain II; Transketolase-like, pyrimidine-binding domain